Complex: Mitochondrial proton translocating ATP synthase complex
Organism: Schizosaccharomyces pombe 972h-
Complex Portal accession: CPX-25764

Acts to convert the energy of oxidation-reduction reactions of the electron transport chain (respiration) to the phosphorylation of ADP. The synthesis of ATP is coupled to the respiratory chain via the proton potential. The ATP synthase is a molecular motor composed of two separable parts: F1 and F0. The F1 portion contains the catalytic sites for ATP synthesis and protrudes into the mitochondrial matrix. F0 forms a proton turbine that is embedded in the inner membrane and connected to the rotor of F1. The flux of protons flowing down a potential gradient powers the rotation of the rotor driving the synthesis of ATP. Thus, the flow of protons though F0 is coupled to the synthesis of ATP.

Properties: Multimeric enzyme complex with an overall molecular weight of about 600,000 Da, consisting of an extra-membranous F1 catalytic domain linked by a central stalk to an intrinsic F0 membrane domain. ATP1 and ATP2 subunits are arranged alternately around a coiled coil of two anti-parallel alpha helices in the ATP3 subunit. The catalytic sites are in the ATP2 subunits at the ATP1/2 subunit interface. The proton pore of the ATP synthase consists of a ring of c subunits (OLI1), which rotates, driven by downhill proton diffusion across the membrane. An essential carboxylate side chain in each subunit provides a proton-binding site.

Gene Ontology: proton motive force-driven ATP synthesis (GO:0015986); mitochondrial inner membrane (GO:0005743); proton-transporting ATP synthase activity, rotational mechanism (GO:0046933); proton-transporting ATP synthase complex (GO:0045259)

Components:
atp19 (ATP synthase subunit K, mitochondrial, UniProt C6Y4A3)
atp18 (ATP synthase subunit J, mitochondrial, UniProt O13931)
atp14 (ATP synthase subunit H, mitochondrial, UniProt O59673)
atp5 (ATP synthase subunit 5, mitochondrial, UniProt O74479)
atp3 (ATP synthase subunit gamma, mitochondrial, UniProt O74754)
atp4 (ATP synthase subunit 4, mitochondrial, UniProt O94373)
atp17 (ATP synthase subunit f, mitochondrial, UniProt O94377)
atp7 (ATP synthase subunit d, mitochondrial, UniProt O94390)
atp6 (ATP synthase subunit a, UniProt P21535)
atp8 (ATP synthase protein 8, UniProt P21536)
atp9 (ATP synthase subunit 9, mitochondrial, UniProt P21537), 10 copies
atp2 (ATP synthase subunit beta, mitochondrial, UniProt P22068), 3 copies
atp1 (ATP synthase subunit alpha, mitochondrial, UniProt P24487), 3 copies
atp15 (Putative ATP synthase subunit epsilon, mitochondrial, UniProt P87316)
atp20 (ATP synthase subunit g, mitochondrial, UniProt Q09774)
atp16 (ATP synthase subunit delta, mitochondrial, UniProt Q9P6R6)
tim11 (ATP synthase subunit e, mitochondrial, UniProt Q9URV6)

EC: 7.1.2.2
Rhea reactions: RHEA:57720
Evidence: biological system reconstruction evidence based on inference from background scientific knowledge used in manual assertion (ECO:0005547)
References: PMID 36081786